CALM2
Type: protein
Organism: Homo sapiens
Identifier: P0DP24
Protein name: Calmodulin-2

Targets:
1. CALM2 up-regulates CAMKK1 by binding. PMID 10770941
2. CALM2 up-regulates CAMKK2 by binding. PMID 9822657
3. CALM2 up-regulates Calcineurin (complex) by binding. PMID 11796223
4. CALM2 up-regulates EEF2K by binding. PMID 11015200
5. CALM2 up-regulates the activity of GEM by binding. PMID 14701738
6. CALM2 up-regulates the activity of KIF1A by binding. PMID 30021165
7. CALM2 up-regulates the activity of NOS3 by binding. PMID 24379783
8. CALM2 up-regulates PP2B (protein family) by binding. PMID 11796223
9. CALM2 up-regulates PPP3CA by binding. PMID 11796223
10. CALM2 up-regulates PPP3CB by binding. PMID 11796223
11. CALM2 up-regulates PPP3CC by binding. PMID 11796223
12. CALM2 down-regulates the activity of SCN8A by binding. PMID 11807557